Relations of Homo sapiens VAMP2 in PANTHER, through Pathway Commons
Pathway Commons derived these pairs by rule from the database's reactions. Any PMIDs belong to those reactions, and may not test the pair.

VAMP2 catalyses a step that follows the step catalysed by SLC18A1; SLC18A2.
VAMP2 catalyses a step that precedes the step catalysed by ACHE [PMID 1748670, 11053835, 12519779, 16990140, 17478680, 17891149 and 1 more]; BCHE [PMID 1748670, 11053835, 12519779, 16990140, 17478680, 17891149 and 1 more]; SLC6A4 [PMID 7681602, 12519779, 17478680, 17506858, 17726476, 17891149].